ADP-L-glycero-beta-D-manno-heptose biosynthesis in Nitratidesulfovibrio vulgaris (strain ATCC 29579 / DSM 644 / CCUG 34227 / NCIMB 8303 / VKM B-1760 / Hildenborough) (Desulfovibrio vulgaris)

Class: Nucleotide-sugar biosynthesis

Sub-pathway: ADP-L-glycero-beta-D-manno-heptose from D-glycero-beta-D-manno-heptose 7-phosphate
Step 4 of 4: ADP-L-glycero-D-manno-heptose-6-epimerase, gene hldD (DVU_0481), UniProt Q72ET7, EC 5.1.3.20
  ADP-D-glycero-beta-D-manno-heptose = ADP-L-glycero-beta-D-manno-heptose [RHEA:17577]
  Cofactors: NADP(+)
  Evidence for the pathway: by sequence model
